N-nitroso-tris-chloroethylurea (part 4 of 4)
Mus musculus, Comparative Toxicogenomics Database, MeSH C572573

- [N-nitroso-tris-chloroethylurea co-treated with Pioglitazone] results in decreased expression of SFTPA1 mRNA (PMID 27935865)
- [N-nitroso-tris-chloroethylurea co-treated with Pioglitazone] results in decreased expression of SGCA mRNA (PMID 27935865)
- [N-nitroso-tris-chloroethylurea co-treated with Pioglitazone] results in decreased expression of SGCE mRNA (PMID 27935865)
- [N-nitroso-tris-chloroethylurea co-treated with Pioglitazone] results in decreased expression of SGCG mRNA (PMID 27935865)
- [N-nitroso-tris-chloroethylurea co-treated with Pioglitazone] results in decreased expression of SH2D1B1 mRNA (PMID 27935865)
- [N-nitroso-tris-chloroethylurea co-treated with Pioglitazone] results in increased expression of SH2D5 mRNA (PMID 27935865)
- [N-nitroso-tris-chloroethylurea co-treated with XL147] results in increased expression of SH2D5 mRNA (PMID 27935865)
- [N-nitroso-tris-chloroethylurea co-treated with Pioglitazone] results in decreased expression of SH2D7 mRNA (PMID 27935865)
- [N-nitroso-tris-chloroethylurea co-treated with Pioglitazone] results in decreased expression of SHE mRNA (PMID 27935865)
- [N-nitroso-tris-chloroethylurea co-treated with XL147] results in decreased expression of SHISA8 mRNA (PMID 27935865)
- [N-nitroso-tris-chloroethylurea co-treated with XL147] results in decreased expression of SHOX2 mRNA (PMID 27935865)
- [N-nitroso-tris-chloroethylurea co-treated with XL147] results in decreased expression of SLC12A8 mRNA (PMID 27935865)
- [N-nitroso-tris-chloroethylurea co-treated with Pioglitazone] results in decreased expression of SLC17A8 mRNA (PMID 27935865)
- XL147 inhibits the reaction [N-nitroso-tris-chloroethylurea results in increased expression of SLC1A3 mRNA] (PMID 29891994)
- XL147 inhibits the reaction [N-nitroso-tris-chloroethylurea results in increased expression of SLC1A5 mRNA] (PMID 29891994)
- [N-nitroso-tris-chloroethylurea co-treated with Pioglitazone] results in decreased expression of SLC25A34 mRNA (PMID 27935865)
- [N-nitroso-tris-chloroethylurea co-treated with XL147] results in decreased expression of SLC25A34 mRNA (PMID 27935865)
- [N-nitroso-tris-chloroethylurea co-treated with Pioglitazone] results in decreased expression of SLC25A53 mRNA (PMID 27935865)
- [N-nitroso-tris-chloroethylurea co-treated with Pioglitazone] results in decreased expression of SLC26A7 mRNA (PMID 27935865)
- [N-nitroso-tris-chloroethylurea co-treated with XL147] results in decreased expression of SLC26A7 mRNA (PMID 27935865)
- [N-nitroso-tris-chloroethylurea co-treated with XL147] results in decreased expression of SLC2A13 mRNA (PMID 27935865)
- [N-nitroso-tris-chloroethylurea co-treated with XL147] results in increased expression of SLC2A3 mRNA (PMID 27935865)
- [N-nitroso-tris-chloroethylurea co-treated with Pioglitazone] results in decreased expression of SLC2A4RG-PS mRNA (PMID 27935865)
- [N-nitroso-tris-chloroethylurea co-treated with Pioglitazone] results in decreased expression of SLC2A5 mRNA (PMID 27935865)
- [N-nitroso-tris-chloroethylurea co-treated with Pioglitazone] results in increased expression of SLC2A6 mRNA (PMID 27935865)
- [N-nitroso-tris-chloroethylurea co-treated with XL147] results in increased expression of SLC38A11 mRNA (PMID 27935865)
- [N-nitroso-tris-chloroethylurea co-treated with Pioglitazone] results in decreased expression of SLC38A5 mRNA (PMID 27935865)
- [N-nitroso-tris-chloroethylurea co-treated with XL147] results in decreased expression of SLC38A5 mRNA (PMID 27935865)
- [N-nitroso-tris-chloroethylurea co-treated with Pioglitazone] results in decreased expression of SLC4A5 mRNA (PMID 27935865)
- [N-nitroso-tris-chloroethylurea co-treated with Pioglitazone] results in decreased expression of SLC5A7 mRNA (PMID 27935865)
- [N-nitroso-tris-chloroethylurea co-treated with XL147] results in decreased expression of SLC5A7 mRNA (PMID 27935865)
- [N-nitroso-tris-chloroethylurea co-treated with Pioglitazone] results in increased expression of SLC6A12 mRNA (PMID 27935865)
- [N-nitroso-tris-chloroethylurea co-treated with XL147] results in increased expression of SLC6A12 mRNA (PMID 27935865)
- [N-nitroso-tris-chloroethylurea co-treated with Pioglitazone] results in decreased expression of SLC6A15 mRNA (PMID 27935865)
- [N-nitroso-tris-chloroethylurea co-treated with Pioglitazone] results in decreased expression of SLC6A17 mRNA (PMID 27935865)
- [N-nitroso-tris-chloroethylurea co-treated with Pioglitazone] results in decreased expression of SLCO4C1 mRNA (PMID 27935865)
- [N-nitroso-tris-chloroethylurea co-treated with Pioglitazone] results in decreased expression of SLCO5A1 mRNA (PMID 27935865)
- [N-nitroso-tris-chloroethylurea co-treated with Pioglitazone] results in increased expression of SLIT1 mRNA (PMID 27935865)
- [N-nitroso-tris-chloroethylurea co-treated with Pioglitazone] results in decreased expression of SLN mRNA (PMID 27935865)
- [N-nitroso-tris-chloroethylurea co-treated with XL147] results in decreased expression of SLN mRNA (PMID 27935865)
- [N-nitroso-tris-chloroethylurea co-treated with Pioglitazone] results in decreased expression of SMAD9 mRNA (PMID 27935865)
- [N-nitroso-tris-chloroethylurea co-treated with Pioglitazone] results in decreased expression of SMGC mRNA (PMID 27935865)
- [N-nitroso-tris-chloroethylurea co-treated with Pioglitazone] results in decreased expression of SMIM10L2A mRNA (PMID 27935865)
- [N-nitroso-tris-chloroethylurea co-treated with Pioglitazone] results in decreased expression of SMOC1 mRNA (PMID 27935865)
- [N-nitroso-tris-chloroethylurea co-treated with Pioglitazone] results in decreased expression of SMPX mRNA (PMID 27935865)
- [N-nitroso-tris-chloroethylurea co-treated with Pioglitazone] results in decreased expression of SMTNL1 mRNA (PMID 27935865)
- [N-nitroso-tris-chloroethylurea co-treated with Pioglitazone] results in decreased expression of SNCAIP mRNA (PMID 27935865)
- [N-nitroso-tris-chloroethylurea co-treated with XL147] results in decreased expression of SNPH mRNA (PMID 27935865)
- [N-nitroso-tris-chloroethylurea co-treated with Pioglitazone] results in decreased expression of SORCS1 mRNA (PMID 27935865)
- [N-nitroso-tris-chloroethylurea co-treated with XL147] results in decreased expression of SORCS1 mRNA (PMID 27935865)
- [N-nitroso-tris-chloroethylurea co-treated with Pioglitazone] results in decreased expression of SOX10 mRNA (PMID 27935865)
- [N-nitroso-tris-chloroethylurea co-treated with XL147] results in decreased expression of SOX10 mRNA (PMID 27935865)
- [N-nitroso-tris-chloroethylurea co-treated with Pioglitazone] results in decreased expression of SOX8 mRNA (PMID 27935865)
- XL147 inhibits the reaction [N-nitroso-tris-chloroethylurea results in increased expression of SOX9 mRNA] (PMID 29891994)
- [N-nitroso-tris-chloroethylurea co-treated with Pioglitazone] results in decreased expression of SPARCL1 mRNA (PMID 27935865)
- XL147 inhibits the reaction [N-nitroso-tris-chloroethylurea results in increased expression of SPATS2L mRNA] (PMID 29891994)
- [N-nitroso-tris-chloroethylurea co-treated with Pioglitazone] results in decreased expression of SPEG mRNA (PMID 27935865)
- [N-nitroso-tris-chloroethylurea co-treated with Pioglitazone] results in increased expression of SPINK12 mRNA (PMID 27935865)
- [N-nitroso-tris-chloroethylurea co-treated with Pioglitazone] results in decreased expression of SPON1 mRNA (PMID 27935865)
- [N-nitroso-tris-chloroethylurea co-treated with XL147] results in decreased expression of SPON1 mRNA (PMID 27935865)
- [N-nitroso-tris-chloroethylurea co-treated with Pioglitazone] results in increased expression of SPRR1B mRNA (PMID 27935865)
- [N-nitroso-tris-chloroethylurea co-treated with XL147] results in increased expression of SPRR1B mRNA (PMID 27935865)
- [N-nitroso-tris-chloroethylurea co-treated with Pioglitazone] results in increased expression of SPRR2B mRNA (PMID 27935865)
- [N-nitroso-tris-chloroethylurea co-treated with XL147] results in increased expression of SPRR2B mRNA (PMID 27935865)
- [N-nitroso-tris-chloroethylurea co-treated with Pioglitazone] results in increased expression of SPRR2D mRNA (PMID 27935865)
- [N-nitroso-tris-chloroethylurea co-treated with XL147] results in increased expression of SPRR2D mRNA (PMID 27935865)
- [N-nitroso-tris-chloroethylurea co-treated with Pioglitazone] results in increased expression of SPRR2E mRNA (PMID 27935865)
- [N-nitroso-tris-chloroethylurea co-treated with XL147] results in increased expression of SPRR2E mRNA (PMID 27935865)
- [N-nitroso-tris-chloroethylurea co-treated with Pioglitazone] results in increased expression of SPRR2F mRNA (PMID 27935865)
- [N-nitroso-tris-chloroethylurea co-treated with XL147] results in increased expression of SPRR2F mRNA (PMID 27935865)
- [N-nitroso-tris-chloroethylurea co-treated with Pioglitazone] results in increased expression of SPRR2G mRNA (PMID 27935865)
- [N-nitroso-tris-chloroethylurea co-treated with XL147] results in increased expression of SPRR2G mRNA (PMID 27935865)
- [N-nitroso-tris-chloroethylurea co-treated with Pioglitazone] results in increased expression of SPRR2H mRNA (PMID 27935865)
- [N-nitroso-tris-chloroethylurea co-treated with XL147] results in increased expression of SPRR2H mRNA (PMID 27935865)
- [N-nitroso-tris-chloroethylurea co-treated with Pioglitazone] results in increased expression of SPRR2I mRNA (PMID 27935865)
- [N-nitroso-tris-chloroethylurea co-treated with XL147] results in increased expression of SPRR2I mRNA (PMID 27935865)
- [N-nitroso-tris-chloroethylurea co-treated with Pioglitazone] results in increased expression of SPRR2J-PS mRNA (PMID 27935865)
- [N-nitroso-tris-chloroethylurea co-treated with XL147] results in increased expression of SPRR2J-PS mRNA (PMID 27935865)
- [N-nitroso-tris-chloroethylurea co-treated with Pioglitazone] results in increased expression of SPRR2K mRNA (PMID 27935865)
- [N-nitroso-tris-chloroethylurea co-treated with XL147] results in increased expression of SPRR2K mRNA (PMID 27935865)
- [N-nitroso-tris-chloroethylurea co-treated with XL147] results in increased expression of SRGN mRNA (PMID 27935865)
- [N-nitroso-tris-chloroethylurea co-treated with Pioglitazone] results in decreased expression of SRL mRNA (PMID 27935865)
- [N-nitroso-tris-chloroethylurea co-treated with Pioglitazone] results in decreased expression of SRPX mRNA (PMID 27935865)
- [N-nitroso-tris-chloroethylurea co-treated with XL147] results in decreased expression of SRPX mRNA (PMID 27935865)
- XL147 inhibits the reaction [N-nitroso-tris-chloroethylurea results in increased expression of ST6GALNAC2 mRNA] (PMID 29891994)
- [N-nitroso-tris-chloroethylurea co-treated with Pioglitazone] results in decreased expression of STAC3 mRNA (PMID 27935865)
- XL147 inhibits the reaction [N-nitroso-tris-chloroethylurea results in increased expression of STARD10 mRNA] (PMID 29891994)
- XL147 inhibits the reaction [N-nitroso-tris-chloroethylurea results in increased expression of STC2 mRNA] (PMID 29891994)
- [N-nitroso-tris-chloroethylurea co-treated with Pioglitazone] results in increased expression of STFA2 mRNA (PMID 27935865)
- [N-nitroso-tris-chloroethylurea co-treated with XL147] results in increased expression of STFA2 mRNA (PMID 27935865)
- [N-nitroso-tris-chloroethylurea co-treated with Pioglitazone] results in increased expression of STFA2L1 mRNA (PMID 27935865)
- [N-nitroso-tris-chloroethylurea co-treated with XL147] results in increased expression of STFA2L1 mRNA (PMID 27935865)
- [N-nitroso-tris-chloroethylurea co-treated with Pioglitazone] results in increased expression of STFA3 mRNA (PMID 27935865)
- [N-nitroso-tris-chloroethylurea co-treated with XL147] results in increased expression of STFA3 mRNA (PMID 27935865)
- [N-nitroso-tris-chloroethylurea co-treated with Pioglitazone] results in decreased expression of STX1B mRNA (PMID 27935865)
- [N-nitroso-tris-chloroethylurea co-treated with XL147] results in decreased expression of STXBP5L mRNA (PMID 27935865)
- [N-nitroso-tris-chloroethylurea co-treated with Pioglitazone] results in decreased expression of STYXL2 mRNA (PMID 27935865)
- [N-nitroso-tris-chloroethylurea co-treated with Pioglitazone] results in decreased expression of SULT1C1 mRNA (PMID 27935865)
- [N-nitroso-tris-chloroethylurea co-treated with Pioglitazone] results in decreased expression of SULT1C2 mRNA (PMID 27935865)
- [N-nitroso-tris-chloroethylurea co-treated with Pioglitazone] results in decreased expression of SUSD5 mRNA (PMID 27935865)
- [N-nitroso-tris-chloroethylurea co-treated with XL147] results in decreased expression of SUSD5 mRNA (PMID 27935865)
- [N-nitroso-tris-chloroethylurea co-treated with Pioglitazone] results in decreased expression of SVEP1 mRNA (PMID 27935865)
- [N-nitroso-tris-chloroethylurea co-treated with Pioglitazone] results in decreased expression of SVOPL mRNA (PMID 27935865)
- [N-nitroso-tris-chloroethylurea co-treated with XL147] results in decreased expression of SVOPL mRNA (PMID 27935865)
- [N-nitroso-tris-chloroethylurea co-treated with Pioglitazone] results in increased expression of SYN1 mRNA (PMID 27935865)
- [N-nitroso-tris-chloroethylurea co-treated with Pioglitazone] results in decreased expression of SYNPO2 mRNA (PMID 27935865)
- [N-nitroso-tris-chloroethylurea co-treated with Pioglitazone] results in decreased expression of SYPL2 mRNA (PMID 27935865)
- [N-nitroso-tris-chloroethylurea co-treated with Pioglitazone] results in decreased expression of TAGLN mRNA (PMID 27935865)
- [N-nitroso-tris-chloroethylurea co-treated with XL147] results in decreased expression of TAGLN mRNA (PMID 27935865)
- XL147 inhibits the reaction [N-nitroso-tris-chloroethylurea results in increased expression of TAGLN mRNA] (PMID 29891994)
- [N-nitroso-tris-chloroethylurea co-treated with Pioglitazone] results in increased expression of TARM1 mRNA (PMID 27935865)
- [N-nitroso-tris-chloroethylurea co-treated with XL147] results in increased expression of TARM1 mRNA (PMID 27935865)
- [N-nitroso-tris-chloroethylurea co-treated with Pioglitazone] results in decreased expression of TAS2R108 mRNA (PMID 27935865)
- XL147 inhibits the reaction [N-nitroso-tris-chloroethylurea results in increased expression of TBC1D16 mRNA] (PMID 29891994)
- [N-nitroso-tris-chloroethylurea co-treated with Pioglitazone] results in decreased expression of TBX15 mRNA (PMID 27935865)
- [N-nitroso-tris-chloroethylurea co-treated with XL147] results in decreased expression of TBX15 mRNA (PMID 27935865)
- [N-nitroso-tris-chloroethylurea co-treated with Pioglitazone] results in decreased expression of TBX4 mRNA (PMID 27935865)
- [N-nitroso-tris-chloroethylurea co-treated with XL147] results in decreased expression of TBXA2R mRNA (PMID 27935865)
- [N-nitroso-tris-chloroethylurea co-treated with Pioglitazone] results in decreased expression of TCAP mRNA (PMID 27935865)
- [N-nitroso-tris-chloroethylurea co-treated with Pioglitazone] results in decreased expression of TCEAL7 mRNA (PMID 27935865)
- [N-nitroso-tris-chloroethylurea co-treated with Pioglitazone] results in increased expression of TDH mRNA (PMID 27935865)
- [N-nitroso-tris-chloroethylurea co-treated with Pioglitazone] results in decreased expression of TDO2 mRNA (PMID 27935865)
- [N-nitroso-tris-chloroethylurea co-treated with XL147] results in decreased expression of TDO2 mRNA (PMID 27935865)
- [N-nitroso-tris-chloroethylurea co-treated with Pioglitazone] results in decreased expression of TET1 mRNA (PMID 27935865)
- [N-nitroso-tris-chloroethylurea co-treated with Pioglitazone] results in decreased expression of TFF2 mRNA (PMID 27935865)
- [N-nitroso-tris-chloroethylurea co-treated with XL147] results in decreased expression of TFF2 mRNA (PMID 27935865)
- [N-nitroso-tris-chloroethylurea co-treated with Pioglitazone] results in decreased expression of TG mRNA (PMID 27935865)
- XL147 inhibits the reaction [N-nitroso-tris-chloroethylurea results in increased expression of TGM2 mRNA] (PMID 29891994)
- [N-nitroso-tris-chloroethylurea co-treated with Pioglitazone] results in increased expression of TGM7 mRNA (PMID 27935865)
- [N-nitroso-tris-chloroethylurea co-treated with Pioglitazone] results in decreased expression of THRSP mRNA (PMID 27935865)
- [N-nitroso-tris-chloroethylurea co-treated with XL147] results in decreased expression of THRSP mRNA (PMID 27935865)
- [N-nitroso-tris-chloroethylurea co-treated with XL147] results in increased expression of TIMP1 mRNA (PMID 27935865)
- [N-nitroso-tris-chloroethylurea co-treated with Pioglitazone] results in decreased expression of TLR11 mRNA (PMID 27935865)
- [N-nitroso-tris-chloroethylurea co-treated with XL147] results in decreased expression of TLR12 mRNA (PMID 27935865)
- [N-nitroso-tris-chloroethylurea co-treated with XL147] results in increased expression of TLR13 mRNA (PMID 27935865)
- [N-nitroso-tris-chloroethylurea co-treated with Pioglitazone] results in increased expression of TM4SF19 mRNA (PMID 27935865)
- [N-nitroso-tris-chloroethylurea co-treated with Pioglitazone] results in decreased expression of TMEM132C mRNA (PMID 27935865)
- [N-nitroso-tris-chloroethylurea co-treated with XL147] results in decreased expression of TMEM132C mRNA (PMID 27935865)
- [N-nitroso-tris-chloroethylurea co-treated with Pioglitazone] results in decreased expression of TMEM182 mRNA (PMID 27935865)
- [N-nitroso-tris-chloroethylurea co-treated with XL147] results in decreased expression of TMEM182 mRNA (PMID 27935865)
- [N-nitroso-tris-chloroethylurea co-treated with Pioglitazone] results in decreased expression of TMEM200B mRNA (PMID 27935865)
- [N-nitroso-tris-chloroethylurea co-treated with Pioglitazone] results in increased expression of TMEM213 mRNA (PMID 27935865)
- [N-nitroso-tris-chloroethylurea co-treated with Pioglitazone] results in increased expression of TMEM252 mRNA (PMID 27935865)
- [N-nitroso-tris-chloroethylurea co-treated with XL147] results in increased expression of TMEM252 mRNA (PMID 27935865)
- [N-nitroso-tris-chloroethylurea co-treated with XL147] results in decreased expression of TMEM255A mRNA (PMID 27935865)
- XL147 inhibits the reaction [N-nitroso-tris-chloroethylurea results in increased expression of TMEM30B mRNA] (PMID 29891994)
- [N-nitroso-tris-chloroethylurea co-treated with Pioglitazone] results in decreased expression of TMOD1 mRNA (PMID 27935865)
- [N-nitroso-tris-chloroethylurea co-treated with Pioglitazone] results in decreased expression of TMOD4 mRNA (PMID 27935865)
- XL147 inhibits the reaction [N-nitroso-tris-chloroethylurea results in increased expression of TNC mRNA] (PMID 29891994)
- XL147 inhibits the reaction [N-nitroso-tris-chloroethylurea results in increased expression of TNFRSF14 mRNA] (PMID 29891994)
- [N-nitroso-tris-chloroethylurea co-treated with XL147] results in increased expression of TNFRSF26 mRNA (PMID 27935865)
- [N-nitroso-tris-chloroethylurea co-treated with XL147] results in increased expression of TNFSF14 mRNA (PMID 27935865)
- [N-nitroso-tris-chloroethylurea co-treated with XL147] results in increased expression of TNFSF9 mRNA (PMID 27935865)
- [N-nitroso-tris-chloroethylurea co-treated with Pioglitazone] results in decreased expression of TNNC2 mRNA (PMID 27935865)
- [N-nitroso-tris-chloroethylurea co-treated with Pioglitazone] results in decreased expression of TNNI2 mRNA (PMID 27935865)
- XL147 inhibits the reaction [N-nitroso-tris-chloroethylurea results in increased expression of TNNI2 mRNA] (PMID 29891994)
- [N-nitroso-tris-chloroethylurea co-treated with Pioglitazone] results in decreased expression of TNNT1 mRNA (PMID 27935865)
- [N-nitroso-tris-chloroethylurea co-treated with XL147] results in decreased expression of TNNT1 mRNA (PMID 27935865)
- [N-nitroso-tris-chloroethylurea co-treated with Pioglitazone] results in decreased expression of TNNT3 mRNA (PMID 27935865)
- XL147 inhibits the reaction [N-nitroso-tris-chloroethylurea results in increased expression of TPD52L1 mRNA] (PMID 29891994)
- [N-nitroso-tris-chloroethylurea co-treated with Pioglitazone] results in decreased expression of TRARG1 mRNA (PMID 27935865)
- [N-nitroso-tris-chloroethylurea co-treated with XL147] results in decreased expression of TRARG1 mRNA (PMID 27935865)
- [N-nitroso-tris-chloroethylurea co-treated with Pioglitazone] results in decreased expression of TRDN mRNA (PMID 27935865)
- [N-nitroso-tris-chloroethylurea co-treated with XL147] results in increased expression of TREM1 mRNA (PMID 27935865)
- [N-nitroso-tris-chloroethylurea co-treated with XL147] results in increased expression of TREM3 mRNA (PMID 27935865)
- [N-nitroso-tris-chloroethylurea co-treated with Pioglitazone] results in decreased expression of TREML1 mRNA (PMID 27935865)
- [N-nitroso-tris-chloroethylurea co-treated with Pioglitazone] results in decreased expression of TRIL mRNA (PMID 27935865)
- [N-nitroso-tris-chloroethylurea co-treated with XL147] results in decreased expression of TRIL mRNA (PMID 27935865)
- [N-nitroso-tris-chloroethylurea co-treated with Pioglitazone] results in increased expression of TRIM30B mRNA (PMID 27935865)
- [N-nitroso-tris-chloroethylurea co-treated with XL147] results in increased expression of TRIM30B mRNA (PMID 27935865)
- [N-nitroso-tris-chloroethylurea co-treated with Pioglitazone] results in decreased expression of TRIM54 mRNA (PMID 27935865)
- [N-nitroso-tris-chloroethylurea co-treated with Pioglitazone] results in decreased expression of TRPC3 mRNA (PMID 27935865)
- XL147 inhibits the reaction [N-nitroso-tris-chloroethylurea results in increased expression of TST mRNA] (PMID 29891994)
- [N-nitroso-tris-chloroethylurea co-treated with Pioglitazone] results in decreased expression of TTC41 mRNA (PMID 27935865)
- [N-nitroso-tris-chloroethylurea co-treated with Pioglitazone] results in decreased expression of TTN mRNA (PMID 27935865)
- [N-nitroso-tris-chloroethylurea co-treated with Pioglitazone] results in increased expression of TUBB3 mRNA (PMID 27935865)
- [N-nitroso-tris-chloroethylurea co-treated with XL147] results in increased expression of TUBB3 mRNA (PMID 27935865)
- [N-nitroso-tris-chloroethylurea co-treated with XL147] results in decreased expression of TWIST2 mRNA (PMID 27935865)
- [N-nitroso-tris-chloroethylurea co-treated with Pioglitazone] results in decreased expression of TXLNB mRNA (PMID 27935865)
- [N-nitroso-tris-chloroethylurea co-treated with XL147] results in decreased expression of TXLNB mRNA (PMID 27935865)
- [N-nitroso-tris-chloroethylurea co-treated with Pioglitazone] results in increased expression of U90926 mRNA (PMID 27935865)
- [N-nitroso-tris-chloroethylurea co-treated with XL147] results in increased expression of U90926 mRNA (PMID 27935865)
- [N-nitroso-tris-chloroethylurea co-treated with Pioglitazone] results in decreased expression of UBE2U mRNA (PMID 27935865)
- [N-nitroso-tris-chloroethylurea co-treated with Pioglitazone] results in decreased expression of UNC45B mRNA (PMID 27935865)
- [N-nitroso-tris-chloroethylurea co-treated with XL147] results in decreased expression of UPK3A mRNA (PMID 27935865)
- [N-nitroso-tris-chloroethylurea co-treated with Pioglitazone] results in decreased expression of USP13 mRNA (PMID 27935865)
- [N-nitroso-tris-chloroethylurea co-treated with Pioglitazone] results in decreased expression of VAT1L mRNA (PMID 27935865)
- [N-nitroso-tris-chloroethylurea co-treated with Pioglitazone] results in decreased expression of VTN mRNA (PMID 27935865)
- [N-nitroso-tris-chloroethylurea co-treated with Pioglitazone] results in increased expression of VWA2 mRNA (PMID 27935865)
- [N-nitroso-tris-chloroethylurea co-treated with Pioglitazone] results in decreased expression of WFDC13 mRNA (PMID 27935865)
- [N-nitroso-tris-chloroethylurea co-treated with Pioglitazone] results in decreased expression of WFDC15B mRNA (PMID 27935865)
- [N-nitroso-tris-chloroethylurea co-treated with Pioglitazone] results in increased expression of WFDC17 mRNA (PMID 27935865)
- [N-nitroso-tris-chloroethylurea co-treated with XL147] results in increased expression of WFDC17 mRNA (PMID 27935865)
- [N-nitroso-tris-chloroethylurea co-treated with Pioglitazone] results in decreased expression of WFDC18 mRNA (PMID 27935865)
- [N-nitroso-tris-chloroethylurea co-treated with XL147] results in increased expression of WFDC21 mRNA (PMID 27935865)
- [N-nitroso-tris-chloroethylurea co-treated with Pioglitazone] results in decreased expression of WNT2B mRNA (PMID 27935865)
- [N-nitroso-tris-chloroethylurea co-treated with XL147] results in decreased expression of WNT2B mRNA (PMID 27935865)
- [N-nitroso-tris-chloroethylurea co-treated with Pioglitazone] results in decreased expression of WSCD2 mRNA (PMID 27935865)
- [N-nitroso-tris-chloroethylurea co-treated with Pioglitazone] results in decreased expression of XCR1 mRNA (PMID 27935865)
- [N-nitroso-tris-chloroethylurea co-treated with Pioglitazone] results in decreased expression of XIRP1 mRNA (PMID 27935865)
- [N-nitroso-tris-chloroethylurea co-treated with Pioglitazone] results in decreased expression of XIRP2 mRNA (PMID 27935865)
- [N-nitroso-tris-chloroethylurea co-treated with Pioglitazone] results in decreased expression of YIPF7 mRNA (PMID 27935865)
- [N-nitroso-tris-chloroethylurea co-treated with Pioglitazone] results in decreased expression of ZCCHC18 mRNA (PMID 27935865)
- [N-nitroso-tris-chloroethylurea co-treated with Pioglitazone] results in decreased expression of ZCWPW1 mRNA (PMID 27935865)
- [N-nitroso-tris-chloroethylurea co-treated with Pioglitazone] results in decreased expression of ZDBF2 mRNA (PMID 27935865)
- [N-nitroso-tris-chloroethylurea co-treated with Pioglitazone] results in decreased expression of ZFP354C mRNA (PMID 27935865)
- [N-nitroso-tris-chloroethylurea co-treated with XL147] results in decreased expression of ZFP366 mRNA (PMID 27935865)
- [N-nitroso-tris-chloroethylurea co-treated with Pioglitazone] results in decreased expression of ZFP385C mRNA (PMID 27935865)
- [N-nitroso-tris-chloroethylurea co-treated with Pioglitazone] results in decreased expression of ZFP454 mRNA (PMID 27935865)
- [N-nitroso-tris-chloroethylurea co-treated with Pioglitazone] results in decreased expression of ZFP521 mRNA (PMID 27935865)
- [N-nitroso-tris-chloroethylurea co-treated with Pioglitazone] results in decreased expression of ZFP641 mRNA (PMID 27935865)
- [N-nitroso-tris-chloroethylurea co-treated with Pioglitazone] results in decreased expression of ZFP951 mRNA (PMID 27935865)
- [N-nitroso-tris-chloroethylurea co-treated with Pioglitazone] results in decreased expression of ZKSCAN4 mRNA (PMID 27935865)
- XL147 inhibits the reaction [N-nitroso-tris-chloroethylurea results in increased expression of ZNF524 mRNA] (PMID 29891994)
- [N-nitroso-tris-chloroethylurea co-treated with Pioglitazone] results in decreased expression of ZPBP mRNA (PMID 27935865)

Effects on cell and tissue processes:
- N-nitroso-tris-chloroethylurea results in increased positive regulation of NF-kappaB transcription factor activity, in Lung (PMID 29891994)
